# H2-D1
Organism: Mus musculus
Protein name: H-2 class I histocompatibility antigen, D-B alpha chain

Receptors in cell-cell communication lists:
Cd8a (T-cell surface glycoprotein CD8 alpha chain): listed by CellChatDB v2, OmniPath ligrecextra; MHC-I signalling; cell-cell contact; KEGG: mmu04514; stimulation; PMID 1908512, 12853576, 9177355, 10809759, 12899833, 9331948, 21645925, 10843658
Erbb2 (Receptor tyrosine-protein kinase erbB-2): listed by Baccin 2020, OmniPath ligrecextra; membrane ligand; curators' verdict: not expressed; PMID 10593938
Klrd1 (Natural killer cells antigen CD94): listed by Baccin 2020, OmniPath ligrecextra; stimulation; membrane ligand; curators' verdict: correct; PMID 9405670, 8046333, 16189514, 18332182, 9295021, 18083576, 18448674
A0A0N4SV83: listed by OmniPath ligrecextra; stimulation; PMID 9560253, 9295021, 18448674, 18332182
Aplp2 (Amyloid beta precursor like protein 2): listed by Baccin 2020; membrane ligand; curators' verdict: incorrect; PMID 19184004
Canx (Calnexin): listed by OmniPath ligrecextra; PMID 7876141, 35271311, 29568061, 17467700
Cd3d (T-cell surface glycoprotein CD3 delta chain): listed by OmniPath ligrecextra; PMID 31848223, 32196115
Cd3g (T-cell surface glycoprotein CD3 gamma chain): listed by OmniPath ligrecextra; PMID 31848223, 32196115
Cd4 (T-cell surface glycoprotein CD4): listed by OmniPath ligrecextra; PMID 32196115
Cd8b (T-cell surface glycoprotein CD8 beta chain): listed by OmniPath ligrecextra; stimulation
Cd8b1: listed by CellChatDB v2; MHC-I signalling; cell-cell contact; KEGG: mmu04514
Ddr1 (Epithelial discoidin domain-containing receptor 1): listed by OmniPath ligrecextra
Kir3dl1 (Killer cell immunoglobulin-like receptor 3DL1): listed by CellChatDB v2; MHC-I signalling; cell-cell contact; PMID 28484462
Klra1 (T-cell surface glycoprotein YE1/48): listed by Baccin 2020; membrane ligand; curators' verdict: correct; PMID 23596445
Klrc1: listed by Baccin 2020; membrane ligand; curators' verdict: correct; PMID 9295021
Notch4 (Neurogenic locus notch homolog protein 4): listed by OmniPath ligrecextra; PMID 32196115
Pirb (Paired immunoglobulin-like receptor B): listed by OmniPath ligrecextra; PMID 17056715, 9531263, 10190906, 12853576, 24899623, 15670976, 19124746, 16455647, 28484462, 21270408, 27649529, 24018270
Q60709: listed by OmniPath ligrecextra; PMID 19184004
Q673W2: listed by OmniPath ligrecextra; stimulation; PMID 11163076, 11323700, 12794140, 12454284, 19858347, 23440420, 10429675, 17407096, 9686591, 32404419, 11009104, 22020283, 8617928, 8760804, 9768753, 10820396, 24018270, 15607823, 15719024, 8046332, 33441440, 31519864, 17182537, 25480565, 27045007, 23857132, 9378975, 28484462, 24563253, 12853576, 11955593, 27649529, 32196115, 25740999, 16189514, 16141329, 31210416, 28546555, 22772445, 18624290, 21746965, 25033772, 28218747, 15580655, 23804219, 21115737
Q673W4: listed by OmniPath ligrecextra; stimulation; PMID 11163076, 11323700, 12794140, 12454284, 19858347, 23440420, 10429675, 17407096, 9686591, 32404419, 11009104, 22020283, 8617928, 8760804, 9768753, 10820396, 24018270, 15607823, 15719024, 8046332, 33441440, 31519864, 17182537, 25480565, 27045007, 23857132, 9378975, 28484462, 24563253, 12853576, 11955593, 27649529, 32196115, 25740999, 16189514, 16141329, 31210416, 28546555, 22772445, 18624290, 21746965, 25033772, 28218747, 15580655, 23804219, 21115737
Q9WTJ9: listed by OmniPath ligrecextra; stimulation; PMID 9560253, 9295021, 18448674, 18332182
Q9WU32: listed by OmniPath ligrecextra; stimulation; PMID 9560253, 9295021, 18448674, 18332182